Reaction: lipoxin A4 (MNXM12129) [side 1] = lipoxin A4 (MNXM12129) [side 2]
Mass and charge balanced. Transport between compartments.

The same reaction in each source database:
- BiGG: Lipoxin A4(1-) [model boundary] = Lipoxin A4(1-) [extracellular]

Names: Exchange of Lipoxin A4

Source identifiers: BiGG EX_C06314_e
MetaNetX MNXR156427
